MNXR200410: cysteine--tRNA ligase

Reaction: diphosphate + AMP + an L-cysteinyl-[tRNAPro] = ATP + L-cysteine + a tRNAPro
Not balanced or not checked.
Compounds:
- diphosphate (MNXM11; chebi:33019), HO7P2, charge -3, SMILES [H]OP(=O)([O-])OP(=O)([O-])[O-]
- AMP (MNXM728294; chebi:456215), C10H12N5O7P, charge -2, SMILES NC1=NC=NC2=C1N=CN2[C@@H]1O[C@H](COP(=O)([O-])[O-])[C@@H](O)[C@H]1O
- an L-cysteinyl-[tRNAPro] (MNXM743855; metacycM:Cys-tRNA-Pro), C31H40N12O22P3S*, charge -2, SMILES [*]OP(=O)([O-])OC[C@H]1O[C@@H](N2C=CC(N)=NC2=O)[C@H](O)[C@@H]1OP(=O)([O-])OC[C@H]1O[C@@H](N2C=CC(N)=NC2=O)[C@H](O)[C@@H]1OP(=O)([O-])OC[C@H]1O[C@@H](N2C=NC3=C(N)N=CN=C32)[C@H](OC(=O)[C@@H]([NH3+])CS)[C@@H]1O
- ATP (MNXM3; chebi:30616), C10H12N5O13P3, charge -4, SMILES NC1=NC=NC2=C1N=CN2[C@@H]1O[C@H](COP(=O)([O-])OP(=O)([O-])OP(=O)([O-])[O-])[C@@H](O)[C@H]1O
- L-cysteine (MNXM738068; chebi:35235), C3H7NO2S, charge 0, SMILES [NH3+][C@@H](CS)C(=O)[O-]
- a tRNAPro (MNXM90667; metacycM:PRO-tRNAs), C28H34N11O21P3*, charge -3, SMILES [*]OP(=O)([O-])OC[C@H]1O[C@@H](N2C=CC(N)=NC2=O)[C@H](O)[C@@H]1OP(=O)([O-])OC[C@H]1O[C@@H](N2C=CC(N)=NC2=O)[C@H](O)[C@@H]1OP(=O)([O-])OC[C@H]1O[C@@H](N2C=NC3=C(N)N=CN=C32)[C@H](O)[C@@H]1O
EC numbers: 6.1.1.16 (cysteine--tRNA ligase)

The same reaction in each source database:
- MetaCyc RXN-23942: a tRNAPro + L-cysteine + ATP => an L-cysteinyl-[tRNAPro] + diphosphate + AMP
